One subsystem of OptFlux repository model iAC560, a genome-scale metabolic model of Leishmania major strain Friedlin: 3 reactions and 4 genes.

- D Glyceraldehyde + H + Nicotinamide adenine dinucleotide reduced <-> Glycerol + NAD+ in the cytosol. alcohol dehydrogenase (glycerol) (EC 1.1.1.1), encoded by LmjF23.0360 or LmjF30.2090.
- ATP + Dihydroxyacetone -> ADP + Dihydroxyacetone phosphate + H in the cytosol. dihydroxyacetone kinase (EC 2.7.1.29), encoded by LmjF10.0420.
- ATP + Glycerol <-> ADP + sn Glycerol 3 phosphate + H in the glycosome. glycerol kinase, glycosomal (EC 2.7.1.30), encoded by LmjF35.3080.

Subsystem: *Glycerolipid Metabolism